Organism: Alkalilimnicola ehrlichii (strain ATCC BAA-1101 / DSM 17681 / MLHE-1)

Sub-pathway: protein N(6)-(lipoyl)lysine from octanoyl-[acyl-carrier-protein]
Step 1 of 2: Octanoyltransferase, gene lipB (Mlg_0179), UniProt Q0ACA3, EC 2.3.1.181
  octanoyl-[ACP] + L-lysyl-[protein] = N(6)-octanoyl-L-lysyl-[protein] + holo-[ACP] + H(+) [RHEA:17665]
  Location: Cytoplasm
  Function: Catalyzes the transfer of endogenously produced octanoic acid from octanoyl-acyl-carrier-protein onto the lipoyl domains of lipoate-dependent enzymes. Lipoyl-ACP can also act as a substrate although octanoyl-ACP is likely to be the physiological substrate.
  Evidence for the pathway: by sequence model
Step 2 of 2: Lipoyl synthase, gene lipA (Mlg_1586), UniProt Q0A8A4, EC 2.8.1.8
  [[Fe-S] cluster scaffold protein carrying a second [4Fe-4S](2+) cluster] + N(6)-octanoyl-L-lysyl-[protein] + 2 oxidized [2Fe-2S]-[ferredoxin] + 2 S-adenosyl-L-methionine + 4 H(+) = [[Fe-S] cluster scaffold protein] + N(6)-[(R)-dihydrolipoyl]-L-lysyl-[protein] + 4 Fe(3+) + 2 hydrogen sulfide + 2 5'-deoxyadenosine + 2 L-methionine + 2 reduced [2Fe-2S]-[ferredoxin] [RHEA:16585]
  Cofactors: [4Fe-4S] cluster
  Location: Cytoplasm
  Function: Catalyzes the radical-mediated insertion of two sulfur atoms into the C-6 and C-8 positions of the octanoyl moiety bound to the lipoyl domains of lipoate-dependent enzymes, thereby converting the octanoylated domains into lipoylated derivatives.
  Evidence for the pathway: by sequence model

Pathway: protein lipoylation via endogenous pathway (protein modification) in Alkalilimnicola ehrlichii (strain ATCC BAA-1101 / DSM 17681 / MLHE-1).
